Caption: Metabolic pathway for CMP-NeuAc synthesis using CMP-NeuAc synthase [13]. Enzymes – 1: sialic acid permease (NanT), 2: sialic acid aldolase (NanA), 3: CMP-NeuAc synthase, 4: α2,3-sialyltransferase, 5: β-galactoside permease (LacY).
Paper: Metabolic engineering of microbes for oligosaccharide and polysaccharide synthesis. Anne Ruffing, et al. Microb Cell Fact. 2006;5:25-25. PMC1544344, F4
Pathway figure: Metabolic pathway for CMP-NeuAc synthesis using CMP-NeuAc synthase [13]
